Organism: Homo sapiens

Complexes listed under this subunit:
[this subunit] x2 [PDB; PDB:7c4o, PDB:2mh3]

Subunit: HES1